C5x-C8y:*-*:C2x+C2y+O5x-C8x+C8y+O1a; C5x-C8y:*-*:C2y+C2y+O5x-C8y+C8y+O1a
KEGG reaction class RC01002 (atom-type changes at the reaction centre, the different atoms and the matched atoms)

Substrate-product pairs
Plastoquinone / Plastoquinol
Plastoquinone-9 / Plastoquinol-9

Reactions
Plastoquinol + 2 Oxidized plastocyanin + 2 H+ <=> Plastoquinone + 2 Reduced plastocyanin + 4 H+ (R03817)
Plastoquinol-9 + 2 Oxidized plastocyanin + 2 H+ <=> Plastoquinone-9 + 2 Reduced plastocyanin + 4 H+ (R08409)
2 H2O + 2 Plastoquinone + 4 hn <=> Oxygen + 2 Plastoquinol (R09503)

Orthologs
cytochrome b6-f complex iron-sulfur subunit [EC:7.1.1.6] (K02636)
photosystem II P680 reaction center D1 protein [EC:1.10.3.9] (K02703)
photosystem II P680 reaction center D2 protein [EC:1.10.3.9] (K02706)
